Caption: Biosynthetic pathway of 3-deoxyanthocyanidins in sorghum. Structures of intermediates and products are shown. Where known, enzyme classes are indicated. In many cases the specific enzyme has not been identified yet. ANS, anthocyanidin synthase; C4H, cinnamate-4-hydroxylase; CCL, coumaryl-CoA ligase; CHI, chalcone isomerase; F3'H, flavanone-3'-hydroxylase; F3H, flavanone-3-hydroxylase; NCS, Naringenin chalcone synthase; PAL, phenylalanine ammonia lyase; SbDFR1, dihydroflavonol 4-reductase 1; SbDFR3, dihydroflavonol 4-reductase 3; SbFNS2, flavone synthase 2. Pathway adapted from [,].
Paper: Red Card for Pathogens: Phytoalexins in Sorghum and Maize. Alana Poloni, et al. Molecules. 2014 Jul;19(7):9114-9133. PMC6271655, F2
Pathway figure: Biosynthetic pathway of 3-deoxyanthocyanidins in sorghum
